Ptk2b (MGI:MGI:104908)
Organism: Mus musculus
Type: Gene Ontology causal activity model

Annotated activities:
- Ptk2b acts causally upstream of or within protein phosphorylation [PMID 11274221]
- Ptk2b acts causally upstream of or within cellular response to fluid shear stress [PMID 24841674]
- Ptk2b has protein binding; input Src [PMID 11274221]
- Ptk2b has protein binding; input Mbd2 [PMID 24841674]
- Ptk2b has protein binding; input Arhgap10 [PMID 11238453]
- Ptk2b has protein kinase activity [PMID 11274221]
Other statements:
- Ptk2b (located in nucleus) [PMID 24841674]
- Ptk2b (located in perinuclear region of cytoplasm) [PMID 24841674]